Rims1: innate immunity interactions
Curated in InnateDB. Organism: Mus musculus.

Zfp322a interacts with Rims1 (physical association; Rims1 dna). chromatin immunoprecipitation array, embryonic stem cell line, PMID 24550733